Organism: Lymnaea stagnalis
Assembly: Homopentamer

Components:
1. Acetylcholine-binding protein, UniProt P58154-PRO_0000000406, 5 copies

Ligands: acetylcholine (CHEBI:15355)
PDB structures: 7dji, 4zru, 8p1f, 4zjt, 8q1t, 8p11, 7pd6, 8p1e, 4zr6, 7pe5, 7pe6, 7pdb, 5bp0, 4zk1, 5y2q, 7ndp, 7ndv, 5j5h, 5j5i, 8p22, 7pdr, 4um1, 5j5f, 5j5g, 4um3, 4qaa, 4nzb, 3wtm, 3wtj, 3wip, 3zdg, 1yi5, 1uw6, 1i9b, 3wtk, 3wto, 3wtn, 3zdh, 4alx, 3u8j, 3u8l, 3u8n, 3u8k, 3u8m, 2zjv, 1uv6, 1ux2, 3wtl, 3wth, 3wti, 4qab, 4qac, 4hqp
Evidence: physical interaction evidence used in manual assertion (ECO:0000353); wwpdb:2zju
References: PMID 25267717, PMID 25006260, PMID 24982426, PMID 21068831, PMID 11357121, PMID 24637639, PMID 23256554, PMID 22927902, PMID 22170047, PMID 18338186, PMID 15791209, PMID 15046723, PMID 11357122

Complex: Acetylcholine binding protein complex
Complex Portal accession: CPX-259
Also called: acetylcholine binding protein

A protein complex released from perisynaptic astrocytes (a type of glial cell) into the synaptic cleft where it binds acetylcoline released from cholinergic presynapses suppressing cholinergic synaptic transmission. Release of AchBP balances the level of cholinergic neurotransmission.

Properties: Related to acetylcholine receptors but missing the transmembrane and intracellular domains.

Gene Ontology: acetylcholine binding (GO:0042166); synaptic cleft (GO:0043083); protein-containing complex (GO:0032991); negative regulation of synaptic transmission, cholinergic (GO:0032223)